MNXR197364: NADPH:4-(dimethylamino)phenylazoxybenzene oxidoreductase

Reaction: para-(Dimethylamino)azobenzene + NADP(+) + H2O = H(+) + 4-(dimethylamino)phenylazoxybenzene + NADPH
Mass and charge balanced.
Compounds:
- para-(Dimethylamino)azobenzene (MNXM1371261; keggC:C03764), C14H15N3, charge 0, SMILES CN(C)C1=CC=C(/N=N/C2=CC=CC=C2)C=C1
- NADP(+) (MNXM5; chebi:58349), C21H25N7O17P3, charge -3, SMILES NC(=O)C1=CC=C[N+]([C@@H]2O[C@H](COP(=O)([O-])OP(=O)([O-])OC[C@H]3O[C@@H](N4C=NC5=C4N=CN=C5N)[C@H](OP(=O)([O-])[O-])[C@@H]3O)[C@@H](O)[C@H]2O)=C1
- H2O (WATER; mnx:WATER), H2O, charge 0, SMILES [H]O[H]
- H(+) (MNXM1; mnx:PROTON), H, charge 1, SMILES [H+]
- 4-(dimethylamino)phenylazoxybenzene (MNXM3860; chebi:17467), C14H15N3O, charge 0, SMILES CN(C)C1=CC=C(/N=[N+](\[O-])C2=CC=CC=C2)C=C1
- NADPH (MNXM738702; chebi:57783), C21H26N7O17P3, charge -4, SMILES NC(=O)C1=CN([C@@H]2O[C@H](COP(=O)([O-])OP(=O)([O-])OC[C@H]3O[C@@H](N4C=NC5=C4N=CN=C5N)[C@H](OP(=O)([O-])[O-])[C@@H]3O)[C@@H](O)[C@H]2O)C=CC1
EC numbers: 1.7.1.11 (4-(dimethylamino)phenylazoxybenzene reductase)

The same reaction in each source database:
- KEGG R04303 (NADPH:4-(dimethylamino)phenylazoxybenzene oxidoreductase): para-(Dimethylamino)azobenzene + NADP+ + H2O <=> 4-(Dimethylamino)phenylazoxybenzene + NADPH + H+
- MetaCyc 1.6.6.12-RXN: 4-dimethylaminophenylazobenzene + NADP+ + H2O <= 4-(dimethylamino)phenylazoxybenzene + NADPH + H+
- ModelSEED rxn02995 (NADPH:4-(dimethylamino)phenylazoxybenzene oxidoreductase; 4-(dimethylamino)phenylazobenzene:NADP+ oxidoreductase; 4-(dimethylamino)phenylazoxybenzene reductase; N,N-dimethyl-p-aminoazobenzene oxide reductase; NADPH-dependent DMAB N-oxide reductase; R04303; dimethylaminoazobenzene N-oxide reductase): H2O + NADP + Methyl yellow = NADPH + H+ + 4-(Dimethylamino)phenylazoxybenzene
- ModelSEED rxn06643 (NADPH:4-(dimethylamino)phenylazoxybenzene oxidoreductase; 4-(dimethylamino)phenylazobenzene:NADP+ oxidoreductase; 4-(dimethylamino)phenylazoxybenzene reductase; N,N-dimethyl-p-aminoazobenzene oxide reductase; NADPH-dependent DMAB N-oxide reductase; dimethylaminoazobenzene N-oxide reductase): H2O + NADP + Methyl yellow = NADPH + H+ + 4-(Dimethylamino)phenylazoxybenzene
